Caption: Explanation for the role of CaMKII involved in the 20E pathways. 20E induced CaMKII phosphorylation via ErGPCRs, Gαq, PLC, and calcium signaling pathways. Phosphorylated CaMKII enters the nucleus to regulate USP1 lysine acetylation via induction of HDAC3 phosphorylation and nuclear export. The lysine-acetylated USP1 interacts with EcRB1 to form the EcRB1-USP1 transcriptional complex, which binds with EcRE to initiate genes transcription in the 20E pathway.
Paper: The Steroid Hormone 20-Hydroxyecdysone via Nongenomic Pathway Activates Ca2+/Calmodulin-dependent Protein Kinase II to Regulate Gene Expression. Yu-Pu Jing, et al. J Biol Chem. 2015 Mar 27;290(13):8469-8481. PMC4375498, F8
Pathway figure: Explanation for the role of CaMKII involved in the 20E pathways
